Gfm1 (MGI:MGI:107339)
Organism: Mus musculus
Type: Gene Ontology causal activity model

Other statements:
- Gfm1 (located in mitochondrion (part of brain)) [high throughput direct assay: PMID 14651853]
- Gfm1 (located in mitochondrion (part of heart)) [high throughput direct assay: PMID 14651853]
- Gfm1 (located in mitochondrion (part of liver)) [high throughput direct assay: PMID 14651853]
- Gfm1 (located in mitochondrion (part of metanephros)) [high throughput direct assay: PMID 14651853]
- Gfm1 (located in mitochondrion) [high throughput direct assay: PMID 18614015]